Oxidative Phosphorylation in Escherichia coli str. K-12 substr. DH10B
Subsystem of iECDH10B_1368, a genome-scale metabolic model of Escherichia coli str. K-12 substr. DH10B. It holds 49 reactions and 91 genes.

1. Gamma-butyrobetainyl-CoA: carnitine CoA transferase, EC 2.8.3.21
   Gamma-butyrobetainyl-CoA + L-Carnitine <-> L-Carnitinyl-CoA + Gamma-butyrobetaine  (cytosol)
   Genes: caiB [ECDH10B_0039]

2. Carnitine-CoA racemase, EC 5.1.1
   L-Carnitinyl-CoA <-> D-carnitinyl-CoA  (cytosol)
   Genes: caiD [ECDH10B_0037]

3. Crotonobetainyl-CoA: carnitine CoA transferase, EC 2.8.3.21
   L-Carnitine + Crotonobetainyl-CoA <-> L-Carnitinyl-CoA + Crotonobetaine  (cytosol)
   Genes: caiB [ECDH10B_0039]

4. Carnityl-CoA dehydratse, EC 4.2.1.149
   L-Carnitinyl-CoA <-> Crotonobetainyl-CoA + H2O  (cytosol)
   Genes: caiD [ECDH10B_0037]

5. Crotonobetaine-CoA Ligase
   ATP + CoA + Crotonobetaine -> ADP + Crotonobetainyl-CoA + Phosphate  (cytosol)
   Genes: caiC [ECDH10B_0038]

6. Carnitine-CoA Ligase
   ATP + CoA + L-Carnitine -> ADP + L-Carnitinyl-CoA + Phosphate  (cytosol)
   Genes: caiC [ECDH10B_0038]

7. D-Carnitine-CoA Ligase
   ATP + CoA + D-Carnitine -> ADP + D-carnitinyl-CoA + Phosphate  (cytosol)
   Genes: caiC [ECDH10B_0038]

8. Cytochrome oxidase bd (ubiquinol-8: 2 protons) (periplasm)
   2 H+ [cytosol] + 0.5 O2 [cytosol] + Ubiquinol-8 [cytosol] -> H2O [cytosol] + 2 H+ [periplasm] + Ubiquinone-8 [cytosol]
   Genes: (appC [ECDH10B_1048] and appB [ECDH10B_1049]) or (cydA [ECDH10B_0799] and cydB [ECDH10B_0800])

9. Cytochrome oxidase bo3 (ubiquinol-8: 4 protons) (periplasm)
   4 H+ [cytosol] + 0.5 O2 [cytosol] + Ubiquinol-8 [cytosol] -> H2O [cytosol] + 4 H+ [periplasm] + Ubiquinone-8 [cytosol]
   Genes: cyoD [ECDH10B_0385] and cyoC [ECDH10B_0386] and cyoB [ECDH10B_0387] and cyoA [ECDH10B_0388]

10. ATP synthase (four protons for one ATP) (periplasm), EC 3.6.3.14
   ADP [cytosol] + 4 H+ [periplasm] + Phosphate [cytosol] <-> ATP [cytosol] + H2O [cytosol] + 3 H+ [cytosol]
   Genes: ((atpF [ECDH10B_3923] and atpE [ECDH10B_3924] and atpB [ECDH10B_3925]) and (atpC [ECDH10B_3918] and atpD [ECDH10B_3919] and atpG [ECDH10B_3920] and atpA [ECDH10B_3921] and atpH [ECDH10B_3922]) and atpI [ECDH10B_3926]) or ((atpF [ECDH10B_3923] and atpE [ECDH10B_3924] and atpB [ECDH10B_3925]) and (atpC [ECDH10B_3918] and atpD [ECDH10B_3919] and atpG [ECDH10B_3920] and atpA [ECDH10B_3921] and atpH [ECDH10B_3922]))

11. Formate dehydrogenase (quinone-8) (periplasm)
   Formate [periplasm] + 2 H+ [cytosol] + Ubiquinone-8 [cytosol] -> CO2 [periplasm] + H+ [periplasm] + Ubiquinol-8 [cytosol]
   Genes: (fdoI [ECDH10B_4082] and fdoH [ECDH10B_4083] and fdnG [ECDH10B_1605]) or (fdnG [ECDH10B_1605] and fdnH [ECDH10B_1606] and fdnI [ECDH10B_1607])

12. Glycerol-3-phosphate dehydrogenase (ubiquinone-8)
   Glycerol 3-phosphate + Ubiquinone-8 -> Dihydroxyacetone phosphate + Ubiquinol-8  (cytosol)
   Genes: (glpA [ECDH10B_2400] and glpB [ECDH10B_2401] and glpC [ECDH10B_2402]) or glpD [ECDH10B_3600]

13. Glucose dehydrogenase (ubiquinone-8 as acceptor) (periplasm)
   D-Glucose [periplasm] + H2O [periplasm] + Ubiquinone-8 [cytosol] -> D-Gluconate [periplasm] + H+ [periplasm] + Ubiquinol-8 [cytosol]
   Genes: gcd [ECDH10B_0104] or yliI [ECDH10B_0906]

14. Hydrogenase (ubiquinone-8: 2 protons) (periplasm)
   Hydrogen [cytosol] + 2 H+ [cytosol] + Ubiquinone-8 [cytosol] -> 2 H+ [periplasm] + Ubiquinol-8 [cytosol]
   Genes: (hyaA [ECDH10B_1042] and hyaB [ECDH10B_1043] and hyaC [ECDH10B_1044]) or (hybC [ECDH10B_3171] and hybB [ECDH10B_3172] and hybA [ECDH10B_3173] and hybO [ECDH10B_3174]) or (hycG [ECDH10B_2887] and hycF [ECDH10B_2888] and hyfG [ECDH10B_2653] and hycD [ECDH10B_2890] and hycC [ECDH10B_2891] and hycB [ECDH10B_2892])

15. L-Lactate dehydrogenase (ubiquinone), EC 1.1.2.3
   L-Lactate + Ubiquinone-8 -> Pyruvate + Ubiquinol-8  (cytosol)
   Genes: lldD [ECDH10B_3787] or (ykgE [ECDH10B_0294] and ykgF [ECDH10B_0295] and ykgG [ECDH10B_0296])

16. Pyruvate oxidase
   H2O + Pyruvate + Ubiquinone-8 -> Acetate + CO2 + Ubiquinol-8  (cytosol)
   Genes: poxB [ECDH10B_0941]

17. D-lactate dehydrogenase
   D-Lactate + Ubiquinone-8 -> Pyruvate + Ubiquinol-8  (cytosol)
   Genes: dld [ECDH10B_2289]

18. NADH dehydrogenase (ubiquinone-8 & 3 protons) (periplasm), EC 1.6.5.3
   4 H+ [cytosol] + NADH [cytosol] + Ubiquinone-8 [cytosol] -> 3 H+ [periplasm] + NAD+ [cytosol] + Ubiquinol-8 [cytosol]
   Genes: nuoN [ECDH10B_2438] and nuoM [ECDH10B_2439] and nuoL [ECDH10B_2440] and nuoK [ECDH10B_2441] and nuoJ [ECDH10B_2442] and nuoI [ECDH10B_2443] and nuoH [ECDH10B_2444] and nuoG [ECDH10B_2445] and nuoF [ECDH10B_2446] and nuoE [ECDH10B_2447] and nuoC [ECDH10B_2448] and nuoB [ECDH10B_2449] and nuoA [ECDH10B_2450]

19. NADH dehydrogenase (ubiquinone-8 )
   H+ + NADH + Ubiquinone-8 -> NAD+ + Ubiquinol-8  (cytosol)
   Genes: ndh [ECDH10B_1181]

20. NADPH Quinone Reductase (Ubiquinone-8)
   H+ + NADPH + Ubiquinone-8 -> NADP+ + Ubiquinol-8  (cytosol)
   Genes: mdaB [ECDH10B_3202]

21. NAD transhydrogenase, EC 1.6.1.3, 1.6.1.2, 1.6.1.1
   NAD+ + NADPH -> NADH + NADP+  (cytosol)
   Genes: sthA [ECDH10B_4151] or (pntB [ECDH10B_1735] and pntA [ECDH10B_1736])

22. Nitrate reductase (Ubiquinol-8) (periplasm)
   2 H+ [cytosol] + Nitrate [cytosol] + Ubiquinol-8 [cytosol] -> H2O [cytosol] + 2 H+ [periplasm] + Nitrite [cytosol] + Ubiquinone-8 [cytosol]
   Genes: (narV [ECDH10B_1596] and narW [ECDH10B_1597] and narH [ECDH10B_1284] and narG [ECDH10B_1283]) or (narG [ECDH10B_1283] and narH [ECDH10B_1284] and narJ [ECDH10B_1285] and narI [ECDH10B_1286])

23. Nitrite Reductase (NADH), EC 1.7.1.4, 1.7.1.15
   5 H+ + 3 NADH + Nitrite -> 2 H2O + 3 NAD+ + Ammonium  (cytosol)
   Genes: nirB [ECDH10B_3541] and nirD [ECDH10B_3542]

24. Polyphosphate kinase
   ATP + Diphosphate <-> ADP + Inorganic triphosphate  (cytosol)
   Genes: ppk [ECDH10B_2667]

25. Polyphosphate kinase
   ATP + Phosphate <-> ADP + Diphosphate  (cytosol)
   Genes: ppk [ECDH10B_2667]

26. Quinol monooxygenase (Ubiquinol-8)
   2 O2 + Ubiquinol-8 -> 2 H+ + 2 Superoxide anion + Ubiquinone-8  (cytosol)
   Genes: ygiN [ECDH10B_3203]

27. Succinate dehydrogenase (irreversible)
   Ubiquinone-8 + Succinate -> Fumarate + Ubiquinol-8  (cytosol)
   Genes: sdhC [ECDH10B_0788] and sdhD [ECDH10B_0789] and sdhA [ECDH10B_0790] and sdhB [ECDH10B_0791]

28. NAD(P) transhydrogenase (periplasm), EC 1.6.1.1
   2 H+ [periplasm] + NADH [cytosol] + NADP+ [cytosol] -> 2 H+ [cytosol] + NAD+ [cytosol] + NADPH [cytosol]
   Genes: pntB [ECDH10B_1735] and pntA [ECDH10B_1736]

29. Thioredoxin reductase (NADPH), EC 1.8.1.9, 1.6.4.5
   H+ + NADPH + Oxidized thioredoxin -> NADP+ + Reduced thioredoxin  (cytosol)
   Genes: (trxA [ECDH10B_3970] and trxB [ECDH10B_0958]) or (trxB [ECDH10B_0958] and trxC [ECDH10B_2750])

30. Cytochrome oxidase bd (menaquinol-8: 2 protons) (periplasm)
   2 H+ [cytosol] + Menaquinol 8 [cytosol] + 0.5 O2 [cytosol] -> H2O [cytosol] + 2 H+ [periplasm] + Menaquinone 8 [cytosol]
   Genes: appC [ECDH10B_1048] and appB [ECDH10B_1049]

31. Formate Dehydrogenase (menaquinone-8) (periplasm)
   Formate [periplasm] + 2 H+ [cytosol] + Menaquinone 8 [cytosol] -> CO2 [periplasm] + H+ [periplasm] + Menaquinol 8 [cytosol]
   Genes: (fdnG [ECDH10B_1605] and fdnH [ECDH10B_1606] and fdnI [ECDH10B_1607]) or (fdoI [ECDH10B_4082] and fdoH [ECDH10B_4083] and fdnG [ECDH10B_1605])

32. Dimethyl sulfoxide reductase (Menaquinol 8)
   Dimethyl sulfoxide + Menaquinol 8 -> Dimethyl sulfide + H2O + Menaquinone 8  (cytosol)
   Genes: ynfE [ECDH10B_1720] and ynfF [ECDH10B_1721] and ynfG [ECDH10B_1722] and ynfH [ECDH10B_1723]

33. Glycerol-3-phosphate dehydrogenase (menaquinone-8)
   Glycerol 3-phosphate + Menaquinone 8 -> Dihydroxyacetone phosphate + Menaquinol 8  (cytosol)
   Genes: glpA [ECDH10B_2400] and glpB [ECDH10B_2401] and glpC [ECDH10B_2402]

34. Nitrate reductase (Menaquinol-8) (periplasm)
   2 H+ [cytosol] + Menaquinol 8 [cytosol] + Nitrate [cytosol] -> H2O [cytosol] + 2 H+ [periplasm] + Menaquinone 8 [cytosol] + Nitrite [cytosol]
   Genes: (narV [ECDH10B_1596] and narW [ECDH10B_1597] and narH [ECDH10B_1284] and narG [ECDH10B_1283]) or (narG [ECDH10B_1283] and narH [ECDH10B_1284] and narJ [ECDH10B_1285] and narI [ECDH10B_1286])

35. Hydrogenase (menaquinone8: 2 protons) (periplasm)
   Hydrogen [cytosol] + 2 H+ [cytosol] + Menaquinone 8 [cytosol] -> 2 H+ [periplasm] + Menaquinol 8 [cytosol]
   Genes: (hyaA [ECDH10B_1042] and hyaB [ECDH10B_1043] and hyaC [ECDH10B_1044]) or (hybC [ECDH10B_3171] and hybB [ECDH10B_3172] and hybA [ECDH10B_3173] and hybO [ECDH10B_3174])

36. Quinol monooxygenase (menaquinol 8)
   Menaquinol 8 + 2 O2 -> 2 H+ + Menaquinone 8 + 2 Superoxide anion  (cytosol)
   Genes: ygiN [ECDH10B_3203]

37. L-Lactate dehydrogenase (menaquinone), EC 1.1.2.3
   L-Lactate + Menaquinone 8 -> Menaquinol 8 + Pyruvate  (cytosol)
   Genes: lldD [ECDH10B_3787] or (ykgE [ECDH10B_0294] and ykgF [ECDH10B_0295] and ykgG [ECDH10B_0296])

38. Trimethylamine N-oxide reductase (menaquinol 8)
   H+ + Menaquinol 8 + Trimethylamine N-oxide -> H2O + Menaquinone 8 + Trimethylamine  (cytosol)
   Genes: ynfE [ECDH10B_1720] and ynfG [ECDH10B_1722] and ynfH [ECDH10B_1723]

39. NADH dehydrogenase (menaquinone-8 & 0 protons)
   H+ + Menaquinone 8 + NADH -> Menaquinol 8 + NAD+  (cytosol)
   Genes: ndh [ECDH10B_1181]

40. Trimethylamine N-oxide reductase (menaquinol 8) (periplasm)
   H+ [periplasm] + Menaquinol 8 [cytosol] + Trimethylamine N-oxide [periplasm] -> H2O [periplasm] + Menaquinone 8 [cytosol] + Trimethylamine [periplasm]
   Genes: torC [ECDH10B_1068] and torA [ECDH10B_1069]

41. NADH dehydrogenase (menaquinone-8 & 3 protons) (periplasm), EC 1.6.5.3
   4 H+ [cytosol] + Menaquinone 8 [cytosol] + NADH [cytosol] -> 3 H+ [periplasm] + Menaquinol 8 [cytosol] + NAD+ [cytosol]
   Genes: nuoN [ECDH10B_2438] and nuoM [ECDH10B_2439] and nuoL [ECDH10B_2440] and nuoK [ECDH10B_2441] and nuoJ [ECDH10B_2442] and nuoI [ECDH10B_2443] and nuoH [ECDH10B_2444] and nuoG [ECDH10B_2445] and nuoF [ECDH10B_2446] and nuoE [ECDH10B_2447] and nuoC [ECDH10B_2448] and nuoB [ECDH10B_2449] and nuoA [ECDH10B_2450]

42. Dimethyl sulfoxide reductase (Menaquinol 8) (periplasm)
   Dimethyl sulfoxide [periplasm] + Menaquinol 8 [cytosol] -> Dimethyl sulfide [periplasm] + H2O [periplasm] + Menaquinone 8 [cytosol]

43. NADPH Quinone Reductase (Menaquinone-8)
   H+ + Menaquinone 8 + NADPH -> Menaquinol 8 + NADP+  (cytosol)
   Genes: mdaB [ECDH10B_3202]

44. Glycerol-3-phosphate dehydrogenase (demethylmenaquinone-8), EC 1.1.99.5
   2-Demethylmenaquinone 8 + Glycerol 3-phosphate -> 2-Demethylmenaquinol 8 + Dihydroxyacetone phosphate  (cytosol)
   Genes: glpA [ECDH10B_2400] and glpB [ECDH10B_2401] and glpC [ECDH10B_2402]

45. Trimethylamine N-oxide reductase (demethylmenaquinol 8) (periplasm)
   2-Demethylmenaquinol 8 [cytosol] + H+ [periplasm] + Trimethylamine N-oxide [periplasm] -> 2-Demethylmenaquinone 8 [cytosol] + H2O [periplasm] + Trimethylamine [periplasm]
   Genes: torC [ECDH10B_1068] and torA [ECDH10B_1069]

46. Hydrogenase (Demethylmenaquinone-8: 2 protons) (periplasm), EC 1.18.99.1
   2-Demethylmenaquinone 8 [cytosol] + Hydrogen [cytosol] + 2 H+ [cytosol] -> 2-Demethylmenaquinol 8 [cytosol] + 2 H+ [periplasm]
   Genes: (hyaA [ECDH10B_1042] and hyaB [ECDH10B_1043] and hyaC [ECDH10B_1044]) or (hybC [ECDH10B_3171] and hybB [ECDH10B_3172] and hybA [ECDH10B_3173] and hybO [ECDH10B_3174])

47. NADH dehydrogenase (demethylmenaquinone-8 & 3 protons) (periplasm), EC 1.6.5.3
   2-Demethylmenaquinone 8 [cytosol] + 4 H+ [cytosol] + NADH [cytosol] -> 2-Demethylmenaquinol 8 [cytosol] + 3 H+ [periplasm] + NAD+ [cytosol]
   Genes: nuoN [ECDH10B_2438] and nuoM [ECDH10B_2439] and nuoL [ECDH10B_2440] and nuoK [ECDH10B_2441] and nuoJ [ECDH10B_2442] and nuoI [ECDH10B_2443] and nuoH [ECDH10B_2444] and nuoG [ECDH10B_2445] and nuoF [ECDH10B_2446] and nuoE [ECDH10B_2447] and nuoC [ECDH10B_2448] and nuoB [ECDH10B_2449] and nuoA [ECDH10B_2450]

48. NADH dehydrogenase (demethylmenaquinone-8 & 0 protons)
   2-Demethylmenaquinone 8 + H+ + NADH -> 2-Demethylmenaquinol 8 + NAD+  (cytosol)
   Genes: ndh [ECDH10B_1181]

49. NADPH Quinone Reductase (2-Demethylmenaquinone-8)
   2-Demethylmenaquinone 8 + H+ + NADPH -> 2-Demethylmenaquinol 8 + NADP+  (cytosol)
   Genes: mdaB [ECDH10B_3202]

Genes: caiB, caiC, caiD, appC, appB, cydA, cydB, cyoD, cyoC, cyoB, cyoA, ynfE, ynfF, ynfG, ynfH, atpF, atpE, atpB, atpC, atpD, atpG, atpA, atpH, atpI, fdoI, fdoH, fdnG, fdnH, fdnI, glpA, glpB, glpC, glpD, gcd, yliI, hyaA, hyaB, hyaC, hybC, hybB, hybA, hybO, hycG, hycF, hyfG, hycD, hycC, hycB, lldD, ykgE, ykgF, ykgG, dld, ndh, nuoN, nuoM, nuoL, nuoK, nuoJ, nuoI, nuoH, nuoG, nuoF, nuoE, nuoC, nuoB, nuoA, mdaB, sthA, pntB, pntA, narV, narW, narH, narG, narJ, narI, nirB, nirD, ppk, poxB, ygiN, sdhC, sdhD, sdhA, sdhB, trxA, trxB, trxC, torC, torA